MNXR136572: 3-oxoacyl-[acyl-carrier-protein] synthase III

Reaction: acetyl-CoA (MNXM1104266) + ACP (MNXM740696) = CoA (MNXM727276) + Acyl-[acyl-carrier protein] (MNXM729096)
Not balanced or not checked.
Compounds:
- acetyl-CoA (MNXM1104266; chebi:57288), C23H34N7O17P3S, charge -4, SMILES CC(=O)SCCNC(=O)CCNC(=O)[C@H](O)C(C)(C)COP(=O)([O-])OP(=O)([O-])OC[C@H]1O[C@@H](N2C=NC3=C2N=CN=C3N)[C@H](O)[C@@H]1OP(=O)([O-])[O-]
- ACP (MNXM740696; seedM:cpd11493)
- CoA (MNXM727276; chebi:57287), C21H32N7O16P3S, charge -4, SMILES CC(C)(COP(=O)([O-])OP(=O)([O-])OC[C@H]1O[C@@H](N2C=NC3=C2N=CN=C3N)[C@H](O)[C@@H]1OP(=O)([O-])[O-])[C@@H](O)C(=O)NCCC(=O)NCCS
- Acyl-[acyl-carrier protein] (MNXM729096; seedM:cpd11628)

The same reaction in each source database:
- ModelSEED rxn11231 (3-oxoacyl-[acyl-carrier-protein] synthase III; rll_135): Acetyl-CoA + ACP = CoA + Acyl-[acyl-carrier protein]
